EC 2.7.8.10: sphingosine cholinephosphotransferase (BRENDA)
KEGG pathways: Sphingolipid metabolism

Protein in Gallus gallus: white leghorn [Fujino 1968]
Natural substrates and products in Gallus gallus: CDP-choline + sphingosine => CMP + sphingosylphosphorylcholine [Fujino 1968]
Localisation in Gallus gallus: microsome [Fujino 1968]; mitochondrion [Fujino 1968]
Source tissue in Gallus gallus: liver [Fujino 1968]
Temperature optimum in Gallus gallus: 37 °C (assay at) [Fujino 1968]

References:
[Fujino 1968] Fujino, Y.; Negishi, T.; Ito, S. Enzymic synthesis of sphingosylphosphorylcholine (1968), Biochem. J., 109, 310-311.